Target: STYK1
Organism: Homo sapiens
Identifier: Q6J9G0
Protein name: Tyrosine-protein kinase STYK1

Regulation collected from pathway and interaction resources:
1. AR (Androgen receptor) regulates transcription of STYK1 [HTRIdb; PMID 20610535]
2. Binding partners, no direction known: HSP90AB1 [HINT, IntAct; PMID 32707033, 22939624]

Intercellular roles and location: intracellular, plasma membrane transmembrane, receptor, transmembrane, transmembrane predicted